CES2 (Homo sapiens): relations recorded in PathBank
The pairs below are inferred automatically from reactions and complexes. Any citations are for those, not for the pair itself.

CES2 catalyses a step that follows the step catalysed by AQP1; AQP2; AQP3; CYP21A2; CYP2U1; CYP4A11; CYP4F8.